Pathway figure: Proposed SP pathway of eukaryotic protozoan parasites based on the detailed sphingolipidome analysis (bold) performed in this study
Paper: Comparative sphingolipidomics of disease-causing trypanosomatids reveal unique lifecycle- and taxonomy-specific lipid chemistries. Xue Li Guan, et al. Sci Rep. 2017;7:13617. PMC5648825, F6

Caption: Proposed SP pathway of eukaryotic protozoan parasites based on the detailed sphingolipidome analysis (bold) performed in this study. The pathway takes into consideration the variations of the headgroup, FA length and degree of unsaturation as well as the LCB chain length and degree of unsaturation and hydroxylation. The enzymes involved in most steps remain to be identified and characterized. Some of the pathways are found in human (host) but a few (denoted by **) are unique in some parasite species, including the synthesis of AEPnC and IPC. *EPC is found in low abundance in mammalian cells, but highly enriched in several parasites.
